Reaction: D-Isocitrate (MNXM1100078) + NADP(+) (MNXM5) = 2-oxoglutarate (MNXM1368744) + CO2 (MNXM13) + NADPH (MNXM738702)
Not balanced or not checked.
Compounds:
- D-Isocitrate (MNXM1100078; sabiorkM:30734)
- NADP(+) (MNXM5; chebi:58349), C21H25N7O17P3, charge -3, SMILES NC(=O)C1=CC=C[N+]([C@@H]2O[C@H](COP(=O)([O-])OP(=O)([O-])OC[C@H]3O[C@@H](N4C=NC5=C4N=CN=C5N)[C@H](OP(=O)([O-])[O-])[C@@H]3O)[C@@H](O)[C@H]2O)=C1
- 2-oxoglutarate (MNXM1368744; chebi:16810), C5H4O5, charge -2, SMILES O=C([O-])CCC(=O)C(=O)[O-]
- CO2 (MNXM13; chebi:16526), CO2, charge 0, SMILES O=C=O
- NADPH (MNXM738702; chebi:57783), C21H26N7O17P3, charge -4, SMILES NC(=O)C1=CN([C@@H]2O[C@H](COP(=O)([O-])OP(=O)([O-])OC[C@H]3O[C@@H](N4C=NC5=C4N=CN=C5N)[C@H](OP(=O)([O-])[O-])[C@@H]3O)[C@@H](O)[C@H]2O)C=CC1

The same reaction in each source database:
- SABIO-RK: NADP+ + D-Isocitrate = H+ + NADPH + CO2 + 2-Oxoglutarate

Names: isocitrate dehydrogenase (NADP(+))
EC numbers: 1.1.1.42 (isocitrate dehydrogenase (NADP(+)))
Source identifiers: SABIO-RK 14842
MetaNetX MNXR172657
